MntR regulon
Lactobacillus sakei subsp. sakei 23K, RegPrecise 3

Biological process: Manganese homeostasis
Effector: Manganese ion, (Mn2+)
Regulator family: DtxR
Regulator locus tag: LSA0380
Regulog: MntR - Lactobacillaceae
Regulator type: Transcription factor
Regulation mode: repressor
Size: 5 genes in 3 operons
Method: comparative genomics reconstruction; positions are relative to the first gene's start codon

Regulated operons:
Operon mntC-mntB-mntA
  Site: AAGTTAGGTATACCTAAAAG at -34 (score 6.3)
  mntC (LSA0180): Manganese ABC transporter, permease protein
  mntB (LSA0181): Manganese ABC transporter, ATP-binding protein
  mntA (LSA0182): Manganese ABC transporter, substrate-binding protein
Operon mntH
  Site: AAGTTAGGGCATCCTAAAAT at -77 (score 5.8)
  mntH (LSA1699): Manganese transport protein MntH
Operon mntH
  Site: AAGTTAAGGGACCCAAAAAG at 7 (score 5.5)
  mntH (LSA0246): Manganese transport protein MntH
